decabromodiphenyl ethane
Carassius auratus, Comparative Toxicogenomics Database, MeSH C491509

Decabromodiphenyl ethane affects the activity of protein:
- CAT (PMID 23839511)

Decabromodiphenyl ethane results in increased activity of protein:
- CAT (PMID 23880106)

Decabromodiphenyl ethane results in decreased activity of protein:
- GSR (PMID 23839511)

Interactions in context:
- decabromobiphenyl ether affects the reaction [decabromodiphenyl ethane affects the activity of CAT protein] (PMID 23839511)
- decabromodiphenyl ethane affects the reaction [decabromobiphenyl ether results in decreased activity of CAT protein] (PMID 23839511)
- decabromobiphenyl ether affects the reaction [decabromodiphenyl ethane results in decreased activity of GSR protein] (PMID 23839511)
- decabromodiphenyl ethane affects the reaction [decabromobiphenyl ether results in decreased activity of GSR protein] (PMID 23839511)

Effects on cell and tissue processes:
- decabromobiphenyl ether affects the reaction [decabromodiphenyl ethane affects glutathione biosynthetic process], in Liver (PMID 23839511)
- decabromodiphenyl ethane affects glutathione biosynthetic process, in Liver (PMID 23839511)
- decabromodiphenyl ethane affects the reaction [decabromobiphenyl ether affects glutathione biosynthetic process], in Liver (PMID 23839511)
- decabromodiphenyl ethane results in decreased glutathione biosynthetic process, in Liver (PMID 23880106)
- decabromobiphenyl ether affects the reaction [decabromodiphenyl ethane affects glutathione peroxidase activity], in Liver (PMID 23839511)
- decabromodiphenyl ethane affects glutathione peroxidase activity, in Liver (PMID 23839511)
- decabromodiphenyl ethane affects the reaction [decabromobiphenyl ether affects glutathione peroxidase activity], in Liver (PMID 23839511)
- decabromobiphenyl ether promotes the reaction [decabromodiphenyl ethane results in increased membrane lipid catabolic process], in Liver (PMID 23839511)
- decabromodiphenyl ethane promotes the reaction [decabromobiphenyl ether results in increased membrane lipid catabolic process], in Liver (PMID 23839511)
- decabromodiphenyl ethane results in increased membrane lipid catabolic process, in Liver (PMID 23839511, 23880106)
- decabromobiphenyl ether inhibits the reaction [decabromodiphenyl ethane results in increased superoxide dismutase activity], in Liver (PMID 23839511)
- decabromodiphenyl ethane inhibits the reaction [decabromobiphenyl ether results in decreased superoxide dismutase activity], in Liver (PMID 23839511)
- decabromodiphenyl ethane results in decreased superoxide dismutase activity, in Liver (PMID 23880106)
- decabromodiphenyl ethane results in increased superoxide dismutase activity, in Liver (PMID 23839511)
